Candidate Homo sapiens genes, from OCR of the figure and alias matching: CELSR2, RBMS1, MDH2, MMP9, MTRR, MMP13, TAGLN, TPM2, GAK, TYMS, RHOB, POLD2

Caption: (A) The network “Cancer, Endocrine System Disorders, Gastrointestinal Disease” had a highly significant score of 24 after UVA irradiation. (B) After UVB irradiation the network “Reproductive System Disease, Cancer, Cardiovascular Disease” with a score of 35 is shown. (C) Network analysis of miRNAs similarly changed after UVA and UVB radiation identified “Connective Tissue Disorders, Inflammatory Disease, Inflammatory Response” as most significant network (score 14). A solid line represents a direct interaction and a dashed line indicates an indirect interaction. Colored molecules represent miRNAs found to be deregulated in our study (green: down-regulated; red: up-regulated).
Paper: UVA and UVB Irradiation Differentially Regulate microRNA Expression in Human Primary Keratinocytes. Anne Kraemer, et al. PLoS One. 2013;8(12):e83392. PMC3877020, Figure 4
Pathway figure: UVA and UVB Irradiation Differentially Regulate microRNA Expression in Human Primary Keratinocytes
